A drug

Properties:
Formula: (C6H10O5)n

Efficacy:
Pharmaceutic aid (tablet and capsule diluent)

This drug is Microcrystalline cellulose (JP18).
KEGG drug D00093
Also called: Cellulose, microcrystalline (NF); Powdered cellulose (JP18); Avicel PH (TN)

Classification:
Risk category of Japanese OTC drugs > Third-class OTC drugs > Inorganic and organic chemicals > Cellulose
Drugs listed in the Japanese Pharmacopoeia > Chemicals

Comment:
Same as: C00760

Cross-references:
CAS: 9004-34-6
PubChem: 7847161
NIKKAJI: J203.734C J335.626D
